MNXR184596: reaction in the MetaNetX namespace

Reaction: 3-dehydro-2,22,25-deoxyecdysone + Reduced-Flavoproteins + O2 = 3-dehydro-2,22-dideoxyecdysone + Oxidized-Flavoproteins + H2O
Not balanced or not checked.

The same reaction in each source database:
- ModelSEED rxn42414: O2 + Diketol + Reduced-Flavoproteins = H2O + H+ + 2,22-Dideoxy-3-dehydroecdysone + Oxidized-Flavoproteins
